Ortholog: WAS/WASL-interacting protein
KEGG ortholog K19475
Symbol: WIPF

Pathways:
Endocytosis (map04144)
Pathogenic Escherichia coli infection (map05130)
Yersinia infection (map05135)

Diseases:
Wiskott-Aldrich syndrome (H01523)

Functional classification:
KEGG Orthology (KO) > Brite Hierarchies > Protein families: genetic information processing > Membrane trafficking
Membrane trafficking > Others > Actin-binding proteins > Nucleation-promoting factors (NPFs)

Genes in model organisms:
Homo sapiens (human): WIPF2, WIPF3, WIPF1
Mus musculus (house mouse): Wipf1, Wipf3, Wipf2
Rattus norvegicus (rat): Wipf1, Wipf3, Wipf2
Danio rerio (zebrafish): wipf1a, wipf1b, wipf3, wipf2b, wipf2a

References:
Moreau V et al. A complex of N-WASP and WIP integrates signalling cascades that lead to actin polymerization. Nat Cell Biol 2:441-8 (2000) doi:10.1038/35017080
Kato M et al. WICH, a novel verprolin homology domain-containing protein that functions cooperatively with N-WASP in actin-microspike formation. Biochem Biophys Res Commun 291:41-7 (2002) doi:10.1006/bbrc.2002.6406
